(R)-3-(indol-3-yl)lactate (cpd32260) in ModelSEED biochemistry

formula C11H10NO3, charge -1, mass 204.205; SMILES O=C([O-])[C@H](O)Cc1c[nH]c2ccccc12; InChIKey XGILAAMKEQUXLS-SNVBAGLBSA-M

Synonyms: (2R)-2-hydroxy-3-(1H-indol-3-yl)propanoate

MetaCyc CPD-21492; ChEBI 55529

Consumed in:
- 3-(indol-3-yl)acryloyl-CoA + (R)-3-(indol-3-yl)lactate <=> 3-(3-indolyl)acrylic acid + (R)-3-(indol-3-yl)lactoyl-CoA (rxn43343)
- NAD + (R)-3-(indol-3-yl)lactate <=> NADH + H+ + Indolepyruvate (rxn44003)